EC 4.2.3.34: stemod-13(17)-ene synthase

Other names: stemodene synthase
Class: Lyases (EC 4.-.-.-) > Carbon-oxygen lyases (EC 4.2.-.-) > Acting on phosphates (EC 4.2.3.-)
Reaction catalysed:
- 9alpha-copalyl diphosphate = stemod-13(17)-ene + diphosphate
Rhea reactions: 9alpha-copalyl diphosphate = stemod-13(17)-ene + diphosphate (RHEA:25556)
Comments:
- Catalyzes the committed step in the biosynthesis of the stemodane family of diterpenoid secondary metabolites, some of which possess mild antiviral activity.
- Also produces stemod-12-ene and stemar-13-ene as minor products.
Cofactors recorded on its proteins: Mg(2+) (1)

Swiss-Prot proteins (1 in 1 organisms):
- Oryza sativa subsp. indica (Rice): KSL11 (Q1AHB2)
